# LAS21, Las21p (Saccharomyces cerevisiae S288c)

Lipid-related gene in the LIPID MAPS Proteome Database (LMP007281). Gene ID 853384. UniProt P40367.

Synonyms: GPI7
Alternate names: Las21p
EC Number: 2.-.-.-
Function: Ethanolamine phosphate transferase involved in glycosylphosphatidylinositol-anchor biosynthesis. Transfers ethanolamine phosphate to the GPI second mannose. Although not essential, addition of ethanolamine phosphate to the second mannose plays an important role in cell separation via the GPI- based modification of daughter-specific proteins. {ECO:0000269 PubMed:10329735, ECO:0000269 PubMed:14985347, ECO:0000269 PubMed:15452134}.
Pathway: Glycolipid biosynthesis; glycosylphosphatidylinositol- anchor biosynthesis.
Ptm: N-glycosylated. {ECO:0000269 PubMed:10329735}.
Similarity: Belongs to the PIGG/PIGN/PIGO family. PIGG subfamily. {ECO:0000305}.
Subcellular Location: Endoplasmic reticulum membrane {ECO:0000269 PubMed:10329735, ECO:0000269 PubMed:14562095}; Multi- pass membrane protein {ECO:0000269 PubMed:10329735, ECO:0000269 PubMed:14562095}.
KEGG pathways: Glycosylphosphatidylinositol(GPI)-anchor biosynthesis
Reactome pathways: Post-translational modification: synthesis of GPI-anchored proteins; Synthesis of glycosylphosphatidylinositol (GPI)
GO function: mannose-ethanolamine phosphotransferase activity (IMP); transferase activity (IMP)
GO process: GPI anchor biosynthetic process (IMP)
GO component: integral component of endoplasmic reticulum membrane (IDA); integral component of plasma membrane (IDA)
Domains: Alkaline phosphatase-like, alpha/beta/alpha; Alkaline-phosphatase-like, core domain; Type I phosphodiesterase/nucleotide pyrophosphatase/phosphate transferase